Compound: Auricularine
KEGG compound C09043

Properties
- Formula: C33H42N4
- Exact mass: 494.3409
- Mol weight: 494.7134

Cross-references
- CAS: 73706-32-8
- PubChem: 11235
- ChEBI: 2927
- 3DMET: B02637
- NIKKAJI: J2.767.852A
